Ciclopirox activates ATR-Chk1 signaling pathway leading to Cdc25A protein degradation
Ciclopirox activates ATR-Chk1 signaling pathway leading to Cdc25A protein degradation. Tao Shen, et al. Genes Cancer. 2018 Jan;9(1-2):39-52. PMC5931253, Figure 7

. A model of CPX-induced Cdc25A degradation.

Text mining of the figure suggests these Homo sapiens genes: CHEK1, CDC25A, TBX22, ATR
